AKT/AMPK signaling pathway mediates the nuclear-cytoplasmic shuttling of FOXO1 by regulating its phosphorylation
FOXO1 phosphorylation as a context-dependent molecular switch in cancer: from mechanisms to precision therapy. Jiashuo Wang, et al. World J Surg Oncol. 2026;24(NA). PMC12772064, F2

AKT/AMPK signaling pathway mediates the nuclear-cytoplasmic shuttling of FOXO1 by regulating its phosphorylation. (a) PI3K phosphorylates and activates AKT. Subsequently, after AKT induces FOXO1 phosphorylation, cytoplasmic 14-3−3 proteins bind to the phosphorylation sites of FOXO1, forming a FOXO1-14-3−3 complex. This complex then translocates from the nucleus to the cytoplasm, where AKT-mediated phosphorylation inhibits the activity of FOXO1 in the nucleus. Abbreviations：PI3K, phosphoinositide 3-kinases; AKT, protein Kinase B (b) AMPK phosphorylates Ser22 of FOXO1 by directly inhibiting the binding of 14-3−3 proteins or by phosphorylating the TAD domain of FOXO1 at Thr649, thereby enhancing its nuclear localisation and subsequent transcriptional activity. Activation of PP2A can dephosphorylate AMPK-phosphorylated FOXO1 to promote its nuclear translocation. Abbreviations：AMPK, AMP-activated protein kinase; PP2A, protein phosphatase 2A
